Curated chemical-gene interactions, Comparative Toxicogenomics Database
Organism: Homo sapiens

The compound results in increased expression of mRNA:
- PER1 (PMID 17364588)

Interactions in context:
- the compound binds to and results in increased activity of ADRB2 protein (PMID 17364588)

Compound: tulobuterol (MeSH C010809)
